Regulator: (R)-3-hydroxybutyrate
Type: small molecule
Organism: Homo sapiens
Identifier: CHEBI:10983

Targets:
- (R)-3-hydroxybutyrate (small molecule) up-regulates the quantity of acetoacetate (small molecule) as its precursor. PMID 16380372